Pathway figure: Pharmacological inhibitors targeting the Wnt pathway that are currently being tested for cancer treatment
Paper: Wnt Pathway: An Integral Hub for Developmental and Oncogenic Signaling Networks. Monica Sharma, et al. Int J Mol Sci. 2020 Nov;21(21):8018. PMC7663720, F2
Automatic matches of the figure's words to Homo sapiens gene names (unchecked): LRP6, LRP5, APC, CTNNB1, BCL9

Caption: Pharmacological inhibitors targeting the Wnt pathway that are currently being tested for cancer treatment. Representation of pharmaceutical compounds that disrupt the Wnt pathway at several stages, including the Wnt-receptor complex, β-catenin destruction complex, and TCF/β-catenin transcriptional complex.
